# Osteoclast Fusion Complex (OFC)
Organism: Homo sapiens
Source: TCDB, family

Members (3):
- CD47, DCSTAMP, OCSTAMP